GTF3C3: innate immunity interactions
Curated in InnateDB. Organism: Homo sapiens.

EED physically associates with GTF3C3 (physical association). anti bait coimmunoprecipitation, epithelial cell, prostate gland, PMID 24457600